MNXR195337: reaction in the MetaNetX namespace

Reaction: GTSFMMTG-pY-VVTR + phosphate = GTSFMM-pT-G-pY-VVTR + H2O
Not balanced or not checked.
Compounds:
- GTSFMMTG-pY-VVTR (MNXM1137624; sabiorkM:32553)
- phosphate (MNXM9; chebi:43474), HO4P, charge -2, SMILES [H]OP(=O)([O-])[O-]
- GTSFMM-pT-G-pY-VVTR (MNXM1137625; sabiorkM:32554)
- H2O (WATER; mnx:WATER), H2O, charge 0, SMILES [H]O[H]
EC numbers: 4.2.3

The same reaction in each source database:
- SABIO-RK 15985: H2O + GTSFMM-pT-G-pY-VVTR = Phosphate + GTSFMMTG-pY-VVTR
